Simplified overview of one-carbon metabolism pathway
Association of neural tube defects with maternal alterations and genetic polymorphisms in one-carbon metabolic pathway. Chun-Quan Cai, et al. Ital J Pediatr. 2019;45:37. PMC6416842, F1

Simplified overview of one-carbon metabolism pathway. MTHFR, methylene tetrahydrofolate reductase; MTHFD1, methylenetetrahydrofolate dehydrogenase 1; MTR, methionine synthase; MTRR, methionine synthasereductase; RFC1, reduced folate carrier 1; BHMT, betaine-homocysteine methyltransferase; CBS, cystathionine beta synthase;SHMT, serine hydroxymethyltransferase; AdoHcy, S-adenosylhomocysteine; AdoMet, S-adenosylmethionine

Text mining of the figure suggests these Homo sapiens genes: BHMT, CBS, MTR, MTRR, MTHFR
